Organism: Homo sapiens

Regulation collected from pathway and interaction resources:
ADO (2-aminoethanethiol dioxygenase) acts on [this gene product] [Cellinker; PMID 23994158]
NT5E+SLC29A1 complex acts on [this gene product] [CellChatDB, CellPhoneDB; PMID 32514148]
NT5E+SLC29A2 complex acts on [this gene product] [CellChatDB, CellPhoneDB; PMID 32514148]
NT5E+SLC29A3 complex acts on [this gene product] [CellChatDB, CellPhoneDB; PMID 32514148]
NT5E+SLC29A4 complex acts on [this gene product] [CellChatDB, CellPhoneDB; PMID 32514148]
Signalling regulators without a cited paper, each acts on [this gene product]: ENTPD1 [CellPhoneDB]
AR (Androgen receptor) regulates transcription of [this gene product] [HTRIdb; PMID 20610535]
E2F4 (Transcription factor E2F4) regulates transcription of [this gene product] [HTRIdb; PMID 17531812]
FOXP3 (Forkhead box protein P3) regulates transcription of [this gene product] [HTRIdb; PMID 20554955]
NFKB1 (Nuclear factor NF-kappa-B p105 subunit) induces transcription of [this gene product] [TRRUST, DoRothEA confidence D; PMID 17216675]
RELA (Transcription factor p65) induces transcription of [this gene product] [TRRUST, DoRothEA confidence D; PMID 17216675]
60961 acts on [this gene product] [Guide2Pharma; PMID 14662005, 15822182, 7746802]

Intercellular roles and location: cell surface, cell surface ligand, extracellular, plasma membrane, plasma membrane transmembrane, receptor, transmembrane

Target: ADORA3
Identifier: P0DMS8
Protein name: Adenosine receptor A3